Pathway figure: Targeting lung inflammation: novel therapies for the treatment of COPD
Paper: Targeting lung inflammation: novel therapies for the treatment of COPD. Hongwei Yao, et al. Curr Respir Med Rev. ;4(1):57-68. PMC2723817, Figure 1
Possible Homo sapiens genes, matched automatically to the figure's text: CXCL1, CCL2, HDAC2, CXCR2, CCR2, SLPI

Caption: Exposure to cigarette smoke in susceptible individuals leads to an abnormal inflammation which appears to be self-perpetuating and is perhaps linked to infection. Alveolar macrophages and pulmonary epithelial cells release all kinds of inflammatory mediators in response to cigarette smoke which activate and stimulate migration of pulmonary inflammatory cells including neutrophils, macrophages and lymphocytes. The chronic and persistent inflammation that ensues is thought to be responsible for both the symptoms of disease and also the progressive decline in lung function that is seen in COPD patients. The loss of airway function appears to be related to the destruction of alveoli resulting in a loss of elasticity linked to increased protease activity, and obstruction and fibrosis of the small airway as a result of inflammation and mucus hyper-secretion. Emerging anti-inflammatory therapies under clinical investigation attack this chronic pulmonary inflammation via several strategies. Signaling pathway inhibitors such as PDE4 inhibitors, p38 MAPK inhibitors, NF-κB signaling inhibitors and PI3K inhibitors are in development. Reduction of pleiotropic inflammatory cytokines such as TNF-α using monoclonal antibodies that target the ligands, or soluble receptors that bind and inactivate TNF-α may also reduce the inflammatory burden in the lung. Targeting chemokines such as MCP-1 and IL-8 may reduce the influx of inflammatory cells into the lungs from the circulation by reducing the chemotactic gradient. Inhibition of protease activity in the lung may attenuate lung tissue damage and reduce the numbers of lung neutrophils. Increase HDAC2 expression restores the steroids sensitivity for treatment of COPD. Reducing the severity of inflammation in the lung may improve lung function and slow the progression of COPD.
